Reaction: H+ + NADPH + trans-2,trans-4-Decadienoyl-CoA <-> NADP+ + trans-3-Decenoyl-CoA (SABIO-RK)
MetaNetX Reaction: MNXR132109

Homo sapiens: 2,4-dienoyl-CoA reductase [(3E)-enoyl-CoA-producing] (EC 1.3.1.124), DECR2 (Q9NUI1). Source: Studies of human 2,4-dienoyl CoA reductase shed new light on peroxisomal ?-oxidation of unsaturated fatty acids (PMID 22745130).
  - NADPH + trans-2,trans-4-Decadienoyl-CoA + H+ => trans-3-Decenoyl-CoA + NADP+; recombinant; pH 7.4, 22 °C; concentration(NADPH) 0.000125 M, Vmax 2.283e-05 ± 2.5e-06 mol s^-1 g^-1, concentration(trans-2,trans-4-Decadienoyl-CoA) 1e-06 to 0.0001 M, concentration(unknown compound) 0.01 mg/ml, Km(trans-2,trans-4-Decadienoyl-CoA) 1.27e-05 ± 4.7e-06 M
Mus musculus: 2,4-dienoyl-CoA reductase (NADPH) (EC 1.3.1.34), Decr2 (Q9WV68). Source: The mouse gene PDCR encodes a peroxisomal delta(2), delta(4)-dienoyl-CoA reductase (PMID 10464321).
  - NADPH + trans-2,trans-4-Decadienoyl-CoA + H+ => NADP+ + trans-3-Decenoyl-CoA; recombinant; pH 7.4, 37 °C; Vmax 0.0003333 mol s^-1 g^-1, Km(trans-2,trans-4-Decadienoyl-CoA) 6e-06 M, Vmax/Km(trans-2,trans-4-Decadienoyl-CoA) 55.5 l g^-1 s^-1, concentration(NADPH) 0.0001 M